Pathway figure: The multifunctional anti-inflammatory hydrogel PPT for enhancing OA treatment by modulating the stem cell pathological microenvironment
Paper: Modular hydrogel niche orchestrates microenvironment detoxification and stem cell redirecting toward precision osteoarthritis therapy. Yang Huang, et al. Bioact Mater. 2026 Mar;57(NA). PMC12686719, F1
Candidate Homo sapiens genes, from OCR of the figure and alias matching: MSC, SMO, SUFU, KIF7, SMAD3, FOXO1, SMAD4, CAT

Caption: Schematic illustration of the multifunctional anti-inflammatory hydrogel PPT for enhancing OA treatment by modulating the stem cell pathological microenvironment. (A) Schematic illustration of the engineered multifunctional hydrogel platform PPT integrating temperature-responsive gelation and anti-inflammatory properties, thereby establishing a favorable niche to enhance stem cell survival and promote chondrogenic differentiation for OA treatment. (B) PPT enhances stem cell survival and retention within the joint cavity, promotes chondrogenic differentiation, and exerts paracrine effects that further improve chondrocyte autophagy and oxidative stress resistance. (C) A schematic diagram depicts molecular mechanisms through which PPT orchestrates inflammatory microenvironment modulation, thereby preserving BMSC stemness and stimulating proliferation. (D) A diagram illustrates signaling pathways by which PPT-modulated BMSCs exhibit paracrine effects to upregulate autophagy and oxidative stress resistance in chondrocytes
